MNXR147859: aldose reductase

Reaction: NADP(+) + Alditol = a 2-hydroxycarbonyl compound + NADPH
Not balanced or not checked.
EC numbers: 1.1.1.21 (aldose reductase)

The same reaction in each source database:
- SABIO-RK 222: NADP+ + Alditol = H+ + NADPH + Aldose
